Hypothetical evolutionary and functional relationship between Beta-catenin and nuclear transport receptors
Looking beyond the Wnt pathway for the deep nature of β-catenin. François Fagotto. EMBO Rep. 2013 May;14(5):422-433. PMC3642384, Figure 2

Hypothetical evolutionary and functional relationship between β-catenin and nuclear transport receptors. Importins and exportins on one side and β-catenin and other Arm proteins on the other side might have evolved from a common transporter prototype, which could shuttle DNA-binding proteins, delivering them to chromatin and/or retrieving them back to the cytoplasm. Such an ancient importin probably had a groove enriched with acidic residues (red) selective for DNA-binding proteins. An important evolution of HEAT-repeat-containing importins and exportins might have been the acquisition of Ran binding, which regulates cargo assembly and release on either side of the nuclear pore and thus mediates efficient unidirectional transport. Along the branch of the Arm proteins, importin-α might have lost its ability to translocate on its own and become dependent on importin-β1 and CAS for nuclear import and export, respectively. The importin-α/-β1 pair became the main pathway for import of cargos carrying a classical NLS sequence composed of one or two small clusters of basic residues. β-catenin (and other related Arm proteins) might have been specialized carriers for a subset of cargos, and in addition, might have acquired the ability to interact with adhesion molecules, thus establishing a primitive signalling pathway between the cell surface and the nucleus. Note that a physiological role of β-catenin in nuclear transport has not yet been demonstrated and putative cargos have not yet been identified (question mark). This putative basal mechanism, based on competition between cargos and membrane anchors, might have been refined by eliminating excess free β-catenin through the Axin-based degradation complex. β-catenin might also have acquired transcriptional co-activation properties by bridging its DNA-binding partners (such as TCF) with transcription factors (TFs). The cadherin–β-catenin signalling pathway might have been high-jacked by Wnts and their receptors LRP5/6 and Frizzled (Fz)—by inhibiting the degradation complex, this pathway builds a large pool of cytosolic β-catenin and thus might bypass the basal control by cell adhesion. Note that several proteins harbouring HEAT or Arm repeats might have lost the property to cross the nuclear pore and have evolved different functions. These side branches of the two families are omitted in the diagram. CAS, cellular apoptosis susceptibility protein homologue; HEAT, Huntingtin, elongation factor 3, protein phosphatase 2A, TOR1; LRP5/6, low-density lipoprotein receptor-related protein 5/6; NLS, nuclear localization signal; TCF, T-cell factor; Wnt, combination of Wingless and mammalian proto-oncogene int1

Candidate Homo sapiens genes, from OCR of the figure and alias matching: RAN, CTNNB1, LRP6, LRP5
